PTPN9
Type: protein
Organism: Homo sapiens
Identifier: P43378
Protein name: Tyrosine-protein phosphatase non-receptor type 9

Targets:
PTPN9 down-regulates the activity of EGFR by dephosphorylation. PMID 20335174
PTPN9 down-regulates the activity of ERBB2 by dephosphorylation. PMID 20335174
PTPN9 down-regulates the activity of GHR by dephosphorylation. PMID 12907755
PTPN9 down-regulates GHR by dephosphorylation. PMID 12907755
PTPN9 down-regulates INSR by dephosphorylation at Tyr999, Tyr1189, Tyr1190, Tyr1185. PMID 16679294
PTPN9 down-regulates NSF by dephosphorylation at Tyr83. PMID 15322554
PTPN9 down-regulates the activity of STAT3 by dephosphorylation at Tyr705. PMID 22394684